Regulator: RARB (retinoic acid receptor beta)
Organism: Homo sapiens
Source: CollecTRI2
Regulator class: DNA-binding transcription factor
Content: signed links from curated resources and from text mining of abstracts (ExTRI2); counts in brackets are statements of an increase or a decrease

Activated targets (84):
- RBP2 (retinol binding protein 2): ExTRI2, NTNU Curated; PMID 8015546, 9040537, 1324421
- MIR200C (microRNA 200c): ExTRI2; PMID 28218902
- IGF1 (insulin like growth factor 1): ExTRI2; PMID 25422594
- ASCL1 (achaete-scute family bHLH transcription factor 1): ExTRI2; PMID 18443282
- SLC1A1 (solute carrier family 1 member 1): ExTRI2 (4 up, 0 down); PMID 19450544
- IL10 (interleukin 10): ExTRI2; PMID 24410928
- INS (insulin): ExTRI2 (2 up, 0 down); PMID 36101450
- FGF21 (fibroblast growth factor 21): ExTRI2 (4 up, 0 down); PMID 23430257
- IGFBP3 (insulin like growth factor binding protein 3): ExTRI2, GEREDB (2 up, 1 down); PMID 16760641, 10364250
- IGFBP6 (insulin like growth factor binding protein 6): ExTRI2 (2 up, 0 down); PMID 18957410
- HSD3B2 (hydroxy-delta-5-steroid dehydrogenase, 3 beta- and steroid delta-isomerase 2): ExTRI2; PMID 25970467
- THBD (thrombomodulin): ExTRI2, TRRUST, GEREDB (4 up, 0 down); PMID 11036068, 9269772, 12576329
- NR4A1 (nuclear receptor subfamily 4 group A member 1): ExTRI2 (2 up, 0 down); PMID 21319187, 30252536
- IL17A (interleukin 17A): ExTRI2; PMID 31097581
- PTPN5 (protein tyrosine phosphatase non-receptor type 5): ExTRI2; PMID 15736225
- STAR (steroidogenic acute regulatory protein): ExTRI2; PMID 25970467
- TLR4 (toll like receptor 4): ExTRI2; PMID 28715808
- FOLR2 (folate receptor beta): ExTRI2, HTRI; PMID 12543860, 11071651, 20632143
- TFPI2 (tissue factor pathway inhibitor 2): ExTRI2; PMID 29757260
- NEUROD1 (neuronal differentiation 1): ExTRI2; PMID 36101450
- GCG (glucagon): ExTRI2; PMID 23756134
- CCNE2 (cyclin E2): ExTRI2; PMID 18443282
- MSN (moesin): ExTRI2; PMID 27130522
- PRKCA (protein kinase C alpha): ExTRI2; PMID 8067288
- SOX10 (SRY-box transcription factor 10): ExTRI2; PMID 33130074
- STAT1 (signal transducer and activator of transcription 1): ExTRI2 (3 up, 0 down); PMID 10597280, 32286295
- SNAP25 (synaptosome associated protein 25): ExTRI2; PMID 36101450
- PDGFA (platelet derived growth factor subunit A): ExTRI2; PMID 15635054
- CRYAB (crystallin alpha B): ExTRI2, TFactS, NTNU Curated; PMID 15020706, 15522290
- CEACAM3 (CEA cell adhesion molecule 3): ExTRI2; PMID 9287985
- PDX1 (pancreatic and duodenal homeobox 1): ExTRI2 (2 up, 0 down); PMID 19277121, 36101450
- ISL1 (ISL LIM homeobox 1): ExTRI2, GEREDB (2 up, 0 down); PMID 15649461
- JUN (Jun proto-oncogene, AP-1 transcription factor subunit): ExTRI2, TFactS (2 up, 0 down); PMID 1851295, 29898214
- MMP2 (matrix metallopeptidase 2): ExTRI2; PMID 26967733
- CYP26A1 (cytochrome P450 family 26 subfamily A member 1): ExTRI2 (4 up, 0 down); PMID 9716180, 15448016, 15896339, 15291358
- DRD1 (dopamine receptor D1): ExTRI2; PMID 26511239
- GCK (glucokinase): ExTRI2; PMID 36101450
- APOA1 (apolipoprotein A1): ExTRI2, GEREDB (2 up, 0 down); PMID 9392425, 1324421
- PIK3CG (phosphatidylinositol-4,5-bisphosphate 3-kinase catalytic subunit gamma): ExTRI2; PMID 18288489
- VEGFA (vascular endothelial growth factor A): ExTRI2 (4 up, 0 down); PMID 23644172, 24953041
- MAFA (MAF bZIP transcription factor A): ExTRI2; PMID 36101450
- PLAT (plasminogen activator, tissue type): ExTRI2, HTRI, TFactS, GEREDB, DoRothEA_A (2 up, 0 down); PMID 19538480
- MMP11 (matrix metallopeptidase 11): ExTRI2; PMID 10075839
- OXT (oxytocin/neurophysin I prepropeptide): ExTRI2, TFactS, SIGNOR (2 up, 0 down); PMID 6153132, 29266770
- GAD2 (glutamate decarboxylase 2): ExTRI2; PMID 26511239
- MMP9 (matrix metallopeptidase 9): ExTRI2 (2 up, 0 down); PMID 23431043
- RORB (RAR related orphan receptor B): ExTRI2; PMID 34599305
- MYCL (MYCL proto-oncogene, bHLH transcription factor): ExTRI2; PMID 10074929
- ADAM10 (ADAM metallopeptidase domain 10): ExTRI2, GEREDB (2 up, 1 down); PMID 20655472, 21883223, 24903973, 27889467
- TGM2 (transglutaminase 2): ExTRI2; PMID 10075839, 14529804
- RARB (retinoic acid receptor beta): TRRUST, TFactS; PMID 12767074
- SHH (sonic hedgehog signaling molecule): ExTRI2; PMID 19100254, 16860305
- CYP17A1 (cytochrome P450 family 17 subfamily A member 1): ExTRI2; PMID 25970467
- MAP2 (microtubule associated protein 2): ExTRI2; PMID 23671444
- CD38 (CD38 molecule): ExTRI2 (3 up, 1 down); PMID 29266770, 7511050
- TAC1 (tachykinin precursor 1): ExTRI2; PMID 26511239
- ARG1 (arginase 1): ExTRI2; PMID 29069763
- ENO2 (enolase 2): ExTRI2; PMID 23671444
- TNFRSF10B (TNF receptor superfamily member 10b): ExTRI2; PMID 9144408
- ADH7 (alcohol dehydrogenase 7 (class IV), mu or sigma polypeptide): ExTRI2; PMID 29274429
- POU5F1 (POU class 5 homeobox 1): ExTRI2; PMID 7823919
- BAK1 (BCL2 antagonist/killer 1): ExTRI2; PMID 27599527
- BCL2L11 (BCL2 like 11): ExTRI2; PMID 27599527
- VAMP2 (vesicle associated membrane protein 2): ExTRI2; PMID 36101450
- SLC5A5 (solute carrier family 5 member 5): ExTRI2; PMID 19351850, 27342319
- KRT7 (keratin 7): ExTRI2; PMID 9287985
- CDKN1B (cyclin dependent kinase inhibitor 1B): ExTRI2; PMID 10074929
- KLF4 (KLF transcription factor 4): ExTRI2; PMID 22337869
- BMP2 (bone morphogenetic protein 2): ExTRI2 (2 up, 0 down); PMID 26967733, 8788040
- CDKN1A (cyclin dependent kinase inhibitor 1A): ExTRI2; PMID 9715277
- DCN (decorin): ExTRI2; PMID 30760627
- ALDH2 (aldehyde dehydrogenase 2 family member): ExTRI2; PMID 29274429
- RARRES1 (retinoic acid receptor responder 1): ExTRI2; PMID 8601727, 14691453
- TJP2 (tight junction protein 2): ExTRI2; PMID 28715808
- LAMB1 (laminin subunit beta 1): ExTRI2; PMID 2556699
- SLC26A3 (solute carrier family 26 member 3): ExTRI2 (2 up, 0 down); PMID 25887398
- RET (ret proto-oncogene): ExTRI2 (2 up, 0 down); PMID 31313802, 34782358, 27693352
- ALDH1A2 (aldehyde dehydrogenase 1 family member A2): ExTRI2; PMID 29274429
- CXCL12 (C-X-C motif chemokine ligand 12): ExTRI2; PMID 21187396
- HIF1A (hypoxia inducible factor 1 subunit alpha): ExTRI2, NTNU Curated (6 up, 0 down); PMID 22964004, 23644172, 24953041
- NRGN (neurogranin): ExTRI2; PMID 16623998, 16115698, 14529804
- FGF10 (fibroblast growth factor 10): ExTRI2; PMID 16427040
- BAX (BCL2 associated X, apoptosis regulator): ExTRI2 (2 up, 0 down); PMID 27599527, 10660115
- IAPP (islet amyloid polypeptide): ExTRI2; PMID 23756134

Repressed targets (28):
- CRABP1 (cellular retinoic acid binding protein 1): ExTRI2; PMID 9390004
- PTK2 (protein tyrosine kinase 2): ExTRI2; PMID 24720764
- MAPK8 (mitogen-activated protein kinase 8): ExTRI2; PMID 23946634
- DES (desmin): GEREDB; PMID 12223147
- TGFB1 (transforming growth factor beta 1): ExTRI2; PMID 8264664
- MYL2 (myosin light chain 2): ExTRI2 (0 up, 3 down); PMID 37130839, 30055117, 27600527
- APP (amyloid beta precursor protein): ExTRI2; PMID 24903973
- ATF4 (activating transcription factor 4): ExTRI2; PMID 37569418
- HOXB4 (homeobox B4): ExTRI2; PMID 10373014
- RARA (retinoic acid receptor alpha): ExTRI2, TFactS (1 up, 1 down); PMID 12118004, 12468629
- HOXA5 (homeobox A5): ExTRI2, HTRI, GEREDB (2 up, 1 down); PMID 17804711
- CCND1 (cyclin D1): ExTRI2; PMID 10050872
- PTGS2 (prostaglandin-endoperoxide synthase 2): ExTRI2, TFactS, NTNU Curated (1 up, 8 down); PMID 11821953, 16170369, 34238300
- MYC (MYC proto-oncogene, bHLH transcription factor): ExTRI2 (1 up, 1 down); PMID 8519684, 10660115
- CDKN2A (cyclin dependent kinase inhibitor 2A): ExTRI2; PMID 27207583, 23851445
- LINGO1 (leucine rich repeat and Ig domain containing 1): ExTRI2 (0 up, 2 down); PMID 21690307
- BCL2 (BCL2 apoptosis regulator): ExTRI2; PMID 27599527
- HOXA10 (homeobox A10): ExTRI2; PMID 32959699
- EIF4EBP1 (eukaryotic translation initiation factor 4E binding protein 1): ExTRI2 (0 up, 2 down); PMID 37569418
- GAP43 (growth associated protein 43): ExTRI2; PMID 16115698
- COL1A2 (collagen type I alpha 2 chain): ExTRI2 (0 up, 2 down); PMID 15234273
- BCL2L1 (BCL2 like 1): ExTRI2; PMID 27599527
- HOXD4 (homeobox D4): ExTRI2, TFactS (1 up, 1 down); PMID 7908827, 10373014
- CA2 (carbonic anhydrase 2): GEREDB; PMID 8093562
- DLK1 (delta like non-canonical Notch ligand 1): ExTRI2 (0 up, 4 down); PMID 27751853
- RARG (retinoic acid receptor gamma): GEREDB, DoRothEA_A; PMID 11173543
- RTN4R (reticulon 4 receptor): ExTRI2; PMID 21690307
- POMC (proopiomelanocortin): ExTRI2; PMID 31394504

Targets with no sign in the literature, given a positive sign by the database's default rules (52):
- ABCA1 (ATP binding cassette subfamily A member 1): ExTRI2; PMID 14560020
- ADH1C (alcohol dehydrogenase 1C (class I), gamma polypeptide): ExTRI2; PMID 1996113
- ADH5 (alcohol dehydrogenase 5 (class III), chi polypeptide): HTRI, TRRUST, DoRothEA_A; PMID 1996113
- AFP (alpha fetoprotein): NTNU Curated; PMID 7519016
- ALDH1A3 (aldehyde dehydrogenase 1 family member A3): ExTRI2; PMID 26352270
- AMH (anti-Mullerian hormone): TFactS
- ATP7A (ATPase copper transporting alpha): ExTRI2; PMID 19127267, 21762080
- BAG1 (BAG cochaperone 1): ExTRI2; PMID 11804787
- CDC25A (cell division cycle 25A): ExTRI2; PMID 25087568
- CDK1 (cyclin dependent kinase 1): ExTRI2; PMID 25087568
- CDK2 (cyclin dependent kinase 2): ExTRI2; PMID 25087568
- CDK6 (cyclin dependent kinase 6): ExTRI2; PMID 25087568
- CETP (cholesteryl ester transfer protein): TFactS
- CRABP2 (cellular retinoic acid binding protein 2): TFactS
- CSF2 (colony stimulating factor 2): ExTRI2; PMID 24310731
- CTNNB1 (catenin beta 1): TFactS
- EGR2 (early growth response 2): ExTRI2; PMID 10529422
- FOXN1 (forkhead box N1): ExTRI2; PMID 26352270
- H1-0 (H1.0 linker histone): TFactS
- HDAC1 (histone deacetylase 1): TFactS
- HOXA1 (homeobox A1): TFactS
- ICAM1 (intercellular adhesion molecule 1): ExTRI2; PMID 7647034
- IL16 (interleukin 16): ExTRI2; PMID 24310731
- KRT19 (keratin 19): ExTRI2; PMID 8751982
- MAFB (MAF bZIP transcription factor B): ExTRI2; PMID 10529422
- MAP3K2 (mitogen-activated protein kinase kinase kinase 2): ExTRI2; PMID 27342319
- MAP3K5 (mitogen-activated protein kinase kinase kinase 5): ExTRI2; PMID 27342319
- MIF (macrophage migration inhibitory factor): TFactS
- NCOA1 (nuclear receptor coactivator 1): TFactS
- NCOA3 (nuclear receptor coactivator 3): TFactS
- NKX2-1 (NK2 homeobox 1): TFactS
- NOS2 (nitric oxide synthase 2): TFactS
- NPDC1 (neural proliferation, differentiation and control 1): TFactS
- PCK1 (phosphoenolpyruvate carboxykinase 1): TFactS
- PDGFRA (platelet derived growth factor receptor alpha): ExTRI2; PMID 15635054
- PIK3R1 (phosphoinositide-3-kinase regulatory subunit 1): ExTRI2; PMID 12834623
- PLAAT4 (phospholipase A and acyltransferase 4): TFactS; PMID 15850806
- PNRC1 (proline rich nuclear receptor coactivator 1): TFactS
- POTEF (POTE ankyrin domain family member F): ExTRI2; PMID 7581518
- PPP1R1B (protein phosphatase 1 regulatory inhibitor subunit 1B): GEREDB; PMID 16026464
- RSPH1 (radial spoke head component 1): NTNU Curated; PMID 12614847
- RXRG (retinoid X receptor gamma): DoRothEA_A
- S100A8 (S100 calcium binding protein A8): TFactS
- S100A9 (S100 calcium binding protein A9): TFactS
- SERPINA3 (serpin family A member 3): ExTRI2; PMID 34001245
- SFTPB (surfactant protein B): TFactS
- STMN2 (stathmin 2): ExTRI2; PMID 21151910
- TERT (telomerase reverse transcriptase): TFactS
- TGM1 (transglutaminase 1): TFactS
- TH (tyrosine hydroxylase): TFactS; PMID 20100814
- TNF (tumor necrosis factor): TFactS
- TSHR (thyroid stimulating hormone receptor): ExTRI2; PMID 27342319
